An enzyme

[Reaction]
- tRNA uridine13 = tRNA pseudouridine13

[Substrates]
- tRNA uridine13

[Products]
- tRNA pseudouridine13

This enzyme is tRNA pseudouridine13 synthase.
EC 5.4.99.27
Class: Isomerases > Intramolecular transferases > Transferring other groups
Systematic name: tRNA-uridine13 uracil mutase
Also called: TruD; YgbO; tRNA PSI13 synthase; RNA:PSI-synthase Pus7p; Pus7p; RNA:pseudouridine-synthase Pus7p; Pus7 protein

[Comment]
- Pseudouridine synthase TruD from Escherichia coli specifically acts on uridine13 in tRNA [2,3]. The Pus7 protein from Saccharomyces cerevisiae is a multisite-multisubstrate pseudouridine synthase that is able to modify uridine13 in several yeast tRNAs, uridine35 in the pre-tRNATyr, uridine35 in U2 small nuclear RNA, and uridine50 in 5S rRNA [5].

[Orthologs]
- tRNA pseudouridine13 synthase (truD, PUS7, K06176): human PUS7, PUS7L; budding yeast PUS7; Arabidopsis AT3G04820; E. coli truD

[History]
- EC 5.4.99.27 created 2011

[References]
- Ericsson UB et al. X-ray structure of tRNA pseudouridine synthase TruD reveals an inserted domain with a novel fold. FEBS Lett 565:59-64 (2004) PMID:15135053
- Chan CM and Huang RH. Enzymatic characterization and mutational studies of TruD--the fifth family of pseudouridine synthases. Arch Biochem Biophys 489:15-9 (2009) PMID:19664587
- Kaya Y and Ofengand J. A novel unanticipated type of pseudouridine synthase with homologs in bacteria, archaea, and eukarya. RNA 9:711-21 (2003) PMID:12756329
- Behm-Ansmant I et al. The Saccharomyces cerevisiae U2 snRNA:pseudouridine-synthase Pus7p is a novel multisite-multisubstrate RNA:Psi-synthase also acting on tRNAs. RNA 9:1371-82 (2003) PMID:14561887
- Urban A et al. RNA sequence and two-dimensional structure features required for efficient substrate modification by the Saccharomyces cerevisiae RNA:{Psi}-synthase Pus7p. J Biol Chem 284:5845-58 (2009) PMID:19114708
